MNXR199800: reaction in the MetaNetX namespace

Reaction: malonyl-CoA + (6S)-5,7,11-trihydroxy-6-methyl-tridec-2-enoyl-[SpnD polyketide synthase] + 2 H(+) + NADPH = CO2 + (8S)-3,7,9,13-tetrahydroxy-8-methylpentadec-4-enoyl-[SpnD polyketide synthase] + NADP(+) + CoA
Mass and charge balanced.
Compounds:
- malonyl-CoA (MNXM1106093; chebi:57384), C24H33N7O19P3S, charge -5, SMILES CC(C)(COP(=O)([O-])OP(=O)([O-])OC[C@H]1O[C@@H](N2C=NC3=C2N=CN=C3N)[C@H](O)[C@@H]1OP(=O)([O-])[O-])[C@@H](O)C(=O)NCCC(=O)NCCSC(=O)CC(=O)[O-]
- (6S)-5,7,11-trihydroxy-6-methyl-tridec-2-enoyl-[SpnD polyketide synthase] (MNXM1562648; metacycM:5-7-11-Trihydroxy-6-methyl-tridec-2-enoyl-SpnD), C28H49N3O12PS*2, charge -1, SMILES [*]N[C@@H](COP(=O)([O-])OCC(C)(C)[C@@H](O)C(=O)NCCC(=O)NCCSC(=O)/C=C/CC(O)[C@@H](C)C(O)CCCC(O)CC)C([*])=O
- H(+) (MNXM1; mnx:PROTON), H, charge 1, SMILES [H+]
- NADPH (MNXM738702; chebi:57783), C21H26N7O17P3, charge -4, SMILES NC(=O)C1=CN([C@@H]2O[C@H](COP(=O)([O-])OP(=O)([O-])OC[C@H]3O[C@@H](N4C=NC5=C4N=CN=C5N)[C@H](OP(=O)([O-])[O-])[C@@H]3O)[C@@H](O)[C@H]2O)C=CC1
- CO2 (MNXM13; chebi:16526), CO2, charge 0, SMILES O=C=O
- (8S)-3,7,9,13-tetrahydroxy-8-methylpentadec-4-enoyl-[SpnD polyketide synthase] (MNXM1562614; metacycM:3-7-9-13-Tetrahydroxy-8-methylpentadec-4-enoyl-SpnD), C30H53N3O13PS*2, charge -1, SMILES [*]N[C@@H](COP(=O)([O-])OCC(C)(C)[C@@H](O)C(=O)NCCC(=O)NCCSC(=O)CC(O)/C=C/CC(O)[C@@H](C)C(O)CCCC(O)CC)C([*])=O
- NADP(+) (MNXM5; chebi:58349), C21H25N7O17P3, charge -3, SMILES NC(=O)C1=CC=C[N+]([C@@H]2O[C@H](COP(=O)([O-])OP(=O)([O-])OC[C@H]3O[C@@H](N4C=NC5=C4N=CN=C5N)[C@H](OP(=O)([O-])[O-])[C@@H]3O)[C@@H](O)[C@H]2O)=C1
- CoA (MNXM727276; chebi:57287), C21H32N7O16P3S, charge -4, SMILES CC(C)(COP(=O)([O-])OP(=O)([O-])OC[C@H]1O[C@@H](N2C=NC3=C2N=CN=C3N)[C@H](O)[C@@H]1OP(=O)([O-])[O-])[C@@H](O)C(=O)NCCC(=O)NCCS

The same reaction in each source database:
- MetaCyc RXN-23109: malonyl-CoA + (6S)-5,7,11-trihydroxy-6-methyl-tridec-2-enoyl-[SpnD polyketide synthase] + NADPH + 2 H+ => (8S)-3,7,9,13-tetrahydroxy-8-methylpentadec-4-enoyl-[SpnD polyketide synthase] + coenzyme A + CO2 + NADP+
